KLFs in WNT signaling
Krüppel-like Factors in the Gastrointestinal Tract. Dharmendra Bhargava, et al. Cells. 2025 Oct;14(19). PMC12523280, F6

KLFs in WNT signaling. WNT signaling is classified into canonical and non-canonical pathways. The canonical pathway operates through the stabilization and nuclear translocation of β-catenin whereas non-canonical Wnt signaling executes its action independently of β-catenin and relies on calcium signaling as a central mediator. The roles of KLFs in modulating Wnt/β-catenin signaling is complex and context dependent. KLF1 and KLF3 act upstream of Wnt/β-catenin to promote EMT in gastric cancer, while loss of KLF3 enhances Wnt1 and β-catenin activity. KLF2 functions as a downstream effector of Wnt signaling in pluripotent stem cells but inhibits Wnt activity in a mutant p53–dependent manner. KLF4 suppresses Wnt signaling by preventing β-catenin acetylation and nuclear translocation, whereas KLF5 enhances β-catenin/TCF4 transcriptional activity and promotes proliferation. KLF6 and KLF10 generally repress Wnt signaling and stemness, although under chemotherapy resistance conditions KLF6 can cooperate with TAF6L to enhance nuclear β-catenin. KLF8 acts both downstream and upstream of Wnt/β-catenin. KLF9 inhibits Wnt signaling via downregulation of Frizzled-5, KLF11 cooperates with β-catenin to promote stemness genes. KLF12 activates Wnt signaling through DVL2 induction. KLFs exert oncogenic or tumor-suppressive effects on Wnt signaling in a highly context-dependent manner. Created with BioRender.com

Candidate Homo sapiens genes, from OCR of the figure and alias matching: CDH1, CTNNB1, LRP5, PC, ROR2, ROR1, DAAM1, DAAM2, RHOA, APC, TCF4, ROCK2, CDC42, NLK, JUN, ATF2, KLF5, KLF8, KLF12, KLF3, KLF2, KLF4, KLF6, KLF9, KLF10, KLF11
